L-rhamnose(in) = L-rhamnose(out)
Rhea reaction RHEA:34995

Left side:
- L-rhamnose [aldehydo-L-rhamnose] (inside): CHEBI:16055; formula C6H12O5, charge 0; SMILES C[C@H](O)[C@H](O)[C@@H](O)[C@@H](O)C=O
Right side:
- L-rhamnose [aldehydo-L-rhamnose] (outside): CHEBI:16055; formula C6H12O5, charge 0; SMILES C[C@H](O)[C@H](O)[C@@H](O)[C@@H](O)C=O
Reaction SMILES (left to right): C[C@H](O)[C@H](O)[C@@H](O)[C@@H](O)C=O>>C[C@H](O)[C@H](O)[C@@H](O)[C@@H](O)C=O
Status: approved, transport across a membrane, chemically balanced.
